1,6-Dihydroxy-5-methylcyclohexa-2,4-dienecarboxylate
KEGG compound C06720
Also called: 1,2-Dihydroxy-3-methylcyclohexa-3,5-dienecarboxylate

Properties
* Formula: C8H10O4
* Exact mass: 170.0579
* Mol weight: 170.16

Reactions
* 1,6-Dihydroxy-5-methylcyclohexa-2,4-dienecarboxylate + NAD+ <=> 2,3-Dihydroxytoluene + CO2 + NADH + H+ (R05309, EC 1.3.1.-)
* m-Methylbenzoate + NADH + Oxygen + H+ <=> 1,6-Dihydroxy-5-methylcyclohexa-2,4-dienecarboxylate + NAD+ (R05665, EC 1.14.12.-)

Pathways
* Xylene degradation (map00622)
* Metabolic pathways (map01100)
* Microbial metabolism in diverse environments (map01120)
* Degradation of aromatic compounds (map01220)

Modules
* Benzoate degradation, benzoate => catechol / methylbenzoate => methylcatechol (M00551)

Cross-references
* PubChem: 8943
* ChEBI: 17641
* J-GLOBAL: J2.368.058K
